Possible Homo sapiens genes, matched automatically to the figure's text: A4GALT, MAPK3, HMOX2

Caption: 1. Recognition of chitin released from fungal cell wall by LysM-RLK1 receptor. 2. Increase of intra-cellular calcium leading to the activation of the NADPH oxidases AtrbohD and F at the membrane initiating the production of ROS and activation of a MAPK cascade(s). 3. Induction of ATL9 and insertion into the ER membrane. We propose that ATL9 is involved tagging an inhibitor of plant defense for degradation by the proteosome 4. Defense response to fungal pathogen is activated after inhibitor degradation. 5. The ATL9 protein is rapidly degraded in the cell by either the proteosome pathway or a calcium-mediated pathway (similar to the mammalian protein calpain).
Paper: ATL9, a RING Zinc Finger Protein with E3 Ubiquitin Ligase Activity Implicated in Chitin- and NADPH Oxidase-Mediated Defense Responses. Marta Berrocal-Lobo, et al. PLoS One. 2010;5(12):e14426. PMC3009710, F9
Pathway figure: ATL9, a RING Zinc Finger Protein with E3 Ubiquitin Ligase Activity Implicated in Chitin- and NADPH Oxidase-Mediated Defense Responses
